Extrinsic cell death pathway is typically triggered by members of the tumor necrosis factor (TNF) family of death receptor ligands, comprising TNF itself, Fas ligand, and TNF-related apoptosis-inducing ligand (TRAIL)
Cell Death and Cell Death Responses in Liver Disease: Mechanisms and Clinical Relevance. Tom Luedde, et al. Gastroenterology. ;147(4):765-783.e4. PMC4531834, Figure 2

The extrinsic cell death pathway is typically triggered by members of the tumor necrosis factor (TNF) family of death receptor ligands, comprising TNF itself, Fas ligand, and TNF-related apoptosis-inducing ligand (TRAIL). Hepatocytes express high levels of death receptors, possibly allowing efficient eradication of hepatocytes infected by hepatotropic viruses. Death receptor–mediated apoptosis is a key feature of many types of liver diseases. The high susceptibility of hepatocytes to death receptor–induced cell death is highlighted by the fact that Fas agonistic antibodies trigger rapid apoptosis in murine and human hepatocytes as well as acute liver failure and death in mice. and In the liver, the extrinsic and intrinsic pathways are linked, because hepatocytes as “type 2 cells” require mitochondrial amplification via cytochrome c release-mediated activation of caspase-3 for cell death execution ().

Automatic matches of the figure's words to Homo sapiens gene names (unchecked): TNF, FAS, FADD, TRAF2, CYLD, TAB2, TAB3, BID, MLKL, TRADD
